Reaction: [thioredoxin]-dithiol (MNXM1090213) + L-methionyl-(R)-S-oxide-[protein] (MNXM1090456) = [thioredoxin]-disulfide (MNXM1090214) + L-methionyl-[protein] (MNXM1090455) + H2O (WATER)
Not balanced or not checked.
Compounds:
- [thioredoxin]-dithiol (MNXM1090213; rheaG:10698)
- L-methionyl-(R)-S-oxide-[protein] (MNXM1090456; rheaG:12314)
- [thioredoxin]-disulfide (MNXM1090214; rheaG:10700)
- L-methionyl-[protein] (MNXM1090455; rheaG:12313)
- H2O (WATER; mnx:WATER), H2O, charge 0, SMILES [H]O[H]

The same reaction in each source database:
- Rhea: L-methionyl-[protein] + [thioredoxin]-disulfide + H2O = L-methionyl-(R)-S-oxide-[protein] + [thioredoxin]-dithiol

Names: peptide-methionine (R)-S-oxide reductase
EC numbers: 1.8.4.12 (peptide-methionine (R)-S-oxide reductase)
Source identifiers: Rhea 24164
MetaNetX MNXR166328
